Equation: (1S,4S)-bornane-2,5-dione + FMNH2 + O2 = (1S,4S)-5-oxo-1,2-campholide + FMN + H2O + H(+)
Left side:
- (1S,4S)-bornane-2,5-dione [(1S)-bornane-2,5-dione]: CHEBI:36776; formula C10H14O2, charge 0; SMILES CC1(C)[C@@H]2CC(=O)[C@@]1(C)CC2=O
- FMNH2 [FMNH2(2−)]: CHEBI:57618; formula C17H21N4O9P, charge -2; SMILES Cc1cc2c(cc1C)N(C[C@H](O)[C@H](O)[C@H](O)COP(=O)([O-])[O-])c1[nH]c(=O)[nH]c(=O)c1N2
- O2 [dioxygen]: CHEBI:15379; formula O2, charge 0; SMILES O=O
Right side:
- (1S,4S)-5-oxo-1,2-campholide [(+)-5-oxo-1,2-campholide]: CHEBI:66896; formula C10H14O3, charge 0; SMILES CC1(C)[C@@H]2CC(=O)O[C@@]1(C)CC2=O
- FMN [FMN(3−)]: CHEBI:58210; formula C17H18N4O9P, charge -3; SMILES Cc1cc2nc3c(=O)[n-]c(=O)nc-3n(C[C@H](O)[C@H](O)[C@H](O)COP(=O)([O-])[O-])c2cc1C
- H2O [water]: CHEBI:15377; formula H2O, charge 0; SMILES O
- H(+) [hydron]: CHEBI:15378; formula H, charge 1; SMILES [H+]
Reaction SMILES (left to right): CC1(C)[C@@H]2CC(=O)[C@@]1(C)CC2=O.CC1=C(C)C=C2C(=C1)NC1=C(NC(=O)NC1=O)N2C[C@H](O)[C@H](O)[C@H](O)COP(=O)([O-])[O-].O=O>>CC1(C)[C@@H]2CC(=O)O[C@@]1(C)CC2=O.CC1=C(C)C=C2C(=C1)/N=C1/C(=O)[N-]C(=O)N=C1N2C[C@H](O)[C@H](O)[C@H](O)COP(=O)([O-])[O-].[H]O[H].[H+]
Status: approved, chemically balanced.

Enzymes curated in Swiss-Prot (1 proteins, 1 organisms):
- Pseudomonas putida (Arthrobacter siderocapsulatus): camE36 (D7UER1; experimental; PMID:23524667)

Literature: PMID:23524667, PMID:26527149, PMID:22286514, PMID:24190498, PMID:8515237

Enzyme classification: EC 1.14.14.155, 3,6-diketocamphane 1,2-monooxygenase
Rhea entry RHEA:56596.
